Protein: Aqp4 (aquaporin 4)
Species: Rattus norvegicus
Database: PhosphoSitePlus regulatory sites
Protein type: Channel, misc.; Membrane protein, integral; Membrane protein, multi-pass; Transporter; Transporter, aquaporin family
UniProt: P47863

Modified sites with a known effect (2):
- S180 phosphorylation: TIFASCDsKRTDVTG | domain MIP | function: molecular association, regulation; protein conformation | protein binding: AQP4 (induced) | note: phosphosite of monomer D is involved in an ionic interaction with monomer B and C | PMID 23651078
- S276 phosphorylation: AAQQTKGsYMEVEDN | function: protein degradation; molecular association, regulation; intracellular localization | protein binding: AP3M1 (induced) | PMID 11742978
